Organism: Bacillus cereus ATCC 14579
Source: RegPrecise 3
Regulator type: RNA regulatory element
Size: 2 genes in 2 operons
Method: comparative genomics reconstruction; positions are relative to the first gene's start codon

Regulated operons:
Operon leuS
  Element: TGTAATAACAGTGAG... at -286 (score 147.4)
  leuS (BC4737): Leucyl-tRNA synthetase (EC 6.1.1.4)
Operon yocR
  Element: ACAATGTGTTGAATA... at -365 (score 107.7)
  yocR (BC2170): Sodium-dependent leucine transporter

Regulon: T-box(Leu) regulon
Biological process: Amino acid metabolism
Effector: Leu-tRNA
Regulator family: RF00230
Regulog: T-box(Leu) - Bacillales
